diacerein
Rattus norvegicus, Comparative Toxicogenomics Database, MeSH C025292

Interactions in context:
- diacerein inhibits the reaction [Glycerol results in increased expression of BAX protein] (PMID 30974099)
- diacerein inhibits the reaction [Diclofenac results in increased cleavage of CASP1 protein] (PMID 38582345)
- [diacerein co-treated with Fluorouracil] inhibits the reaction [Trichloroacetic Acid results in decreased cleavage of CASP3 protein] (PMID 34794354)
- diacerein inhibits the reaction [Trichloroacetic Acid results in decreased cleavage of CASP3 protein] (PMID 34794354)
- diacerein inhibits the reaction [Glycerol results in decreased activity of CAT protein] (PMID 30974099)
- diacerein inhibits the reaction [Trichloroacetic Acid results in increased expression of GPT protein] (PMID 34794354)
- diacerein inhibits the reaction [Diclofenac results in increased cleavage of GSDMD protein] (PMID 38582345)
- diacerein inhibits the reaction [Diclofenac results in increased secretion of HAVCR1 protein] (PMID 38582345)
- [diacerein co-treated with Fluorouracil] inhibits the reaction [Trichloroacetic Acid results in increased expression of HIF1A protein] (PMID 34794354)
- diacerein inhibits the reaction [Trichloroacetic Acid results in increased expression of HIF1A protein] (PMID 34794354)
- diacerein inhibits the reaction [Diclofenac results in decreased expression of HMOX1 protein] (PMID 38582345)
- diacerein inhibits the reaction [Glycerol results in increased activity of HMOX1 protein] (PMID 30974099)
- diacerein inhibits the reaction [Diclofenac results in increased expression of IL18 protein] (PMID 38582345)
- [diacerein co-treated with Fluorouracil] inhibits the reaction [Trichloroacetic Acid results in increased expression of IL1B protein] (PMID 34794354)
- diacerein inhibits the reaction [Diclofenac results in increased expression of IL1B protein] (PMID 38582345)
- diacerein inhibits the reaction [Trichloroacetic Acid results in increased expression of IL1B protein] (PMID 34794354)
- diacerein inhibits the reaction [Diclofenac results in increased secretion of LCN2 protein] (PMID 38582345)
- diacerein inhibits the reaction [Diclofenac results in decreased expression of NFE2L2 protein] (PMID 38582345)
- diacerein inhibits the reaction [Diclofenac results in increased expression of NLRP3 protein] (PMID 38582345)
- [diacerein co-treated with Fluorouracil] inhibits the reaction [Trichloroacetic Acid results in increased expression of PCNA protein] (PMID 34794354)
- diacerein inhibits the reaction [Trichloroacetic Acid results in increased expression of PCNA protein] (PMID 34794354)
- diacerein inhibits the reaction [Diclofenac results in increased expression of RELA protein] (PMID 38582345)
- diacerein inhibits the reaction [Glycerol results in increased expression of RIPK3 protein] (PMID 30974099)
- diacerein inhibits the reaction [Diclofenac results in increased expression of TLR4 protein] (PMID 38582345)
- diacerein inhibits the reaction [Glycerol results in increased expression of TNF protein] (PMID 30974099)
- [diacerein co-treated with Fluorouracil] inhibits the reaction [Trichloroacetic Acid results in increased expression of VEGFA protein] (PMID 34794354)
- diacerein inhibits the reaction [Trichloroacetic Acid results in increased expression of VEGFA protein] (PMID 34794354)

Effects on cell and tissue processes:
- diacerein inhibits the reaction [Trichloroacetic Acid results in increased apoptotic chromosome condensation], in Hepatocytes (PMID 34794354)
- [Fluorouracil co-treated with diacerein] inhibits the reaction [Trichloroacetic Acid results in increased apoptotic chromosome condensation], in Hepatocytes (PMID 34794354)
- diacerein inhibits the reaction [Glycerol results in increased cellular response to DNA damage stimulus], in Kidney (PMID 30974099)
- diacerein inhibits the reaction [Glycerol affects creatinine metabolic process], in Serum (PMID 30974099)
- [diacerein co-treated with Fluorouracil] inhibits the reaction [[Trichloroacetic Acid results in increased detection of oxidative stress] which results in decreased abundance of Glutathione], in Liver (PMID 34794354)
- [diacerein co-treated with Fluorouracil] inhibits the reaction [[Trichloroacetic Acid results in increased detection of oxidative stress] which results in increased abundance of Malondialdehyde], in Liver (PMID 34794354)
- diacerein inhibits the reaction [[Trichloroacetic Acid results in increased detection of oxidative stress] which results in decreased abundance of Glutathione], in Liver (PMID 34794354)
- diacerein inhibits the reaction [[Trichloroacetic Acid results in increased detection of oxidative stress] which results in increased abundance of Malondialdehyde], in Liver (PMID 34794354)
- diacerein inhibits the reaction [Trichloroacetic Acid results in increased leukocyte migration involved in inflammatory response], in Hepatocytes (PMID 34794354)
- [Fluorouracil co-treated with diacerein] inhibits the reaction [Trichloroacetic Acid results in increased leukocyte migration involved in inflammatory response], in Hepatocytes (PMID 34794354)
- diacerein inhibits the reaction [Glycerol results in increased lipid catabolic process], in Kidney (PMID 30974099)
- diacerein inhibits the reaction [Trichloroacetic Acid results in increased necrotic cell death], in Hepatocytes (PMID 34794354)
- [Fluorouracil co-treated with diacerein] inhibits the reaction [Trichloroacetic Acid results in increased necrotic cell death], in Hepatocytes (PMID 34794354)
- diacerein inhibits the reaction [Diclofenac results in increased negative regulation of glutathione biosynthetic process], in Kidney (PMID 38582345)
- diacerein inhibits the reaction [Diclofenac results in increased positive regulation of lipid catabolic process], in Kidney (PMID 38582345)
- diacerein inhibits the reaction [Diclofenac results in increased positive regulation of nitric oxide biosynthetic process], in Kidney (PMID 38582345)
- diacerein inhibits the reaction [Glycerol results in increased urea cycle], in Serum (PMID 30974099)
